Organism: Escherichia coli O45:K1 (strain S88 / ExPEC)

Member: tRNA-cytidine(32) 2-sulfurtransferase, gene ttcA (ECS88_1488), UniProt B7MM21, EC 2.8.1.-
  cytidine(32) in tRNA + S-sulfanyl-L-cysteinyl-[cysteine desulfurase] + AH2 + ATP => 2-thiocytidine(32) in tRNA + L-cysteinyl-[cysteine desulfurase] + A + AMP + diphosphate + H(+) [RHEA:57048]
  Cofactors: Mg(2+), [4Fe-4S] cluster
  Location: Cytoplasm
  Function: Catalyzes the ATP-dependent 2-thiolation of cytidine in position 32 of tRNA, to form 2-thiocytidine (s(2)C32). The sulfur atoms are provided by the cysteine/cysteine desulfurase (IscS) system.
  Evidence for the pathway: by sequence model
Member: Sulfur carrier protein TusA, gene tusA (ECS88_3873), UniProt B7MDW0
  Location: Cytoplasm
  Function: Sulfur carrier protein involved in sulfur trafficking in the cell. Part of a sulfur-relay system required for 2-thiolation during synthesis of 2-thiouridine of the modified wobble base 5-methylaminomethyl-2-thiouridine (mnm(5)s(2)U) in tRNA. Interacts with IscS and stimulates its cysteine desulfurase activity. Accepts an activated sulfur from IscS, which is then transferred to TusD, and thus determines the direction of sulfur flow from IscS to 2-thiouridine formation. Also appears to be involved in sulfur transfer for the biosynthesis of molybdopterin.
  Evidence for the pathway: by sequence model

Pathway: tRNA modification in Escherichia coli O45:K1 (strain S88 / ExPEC).
